One subsystem of Published model mus_musculus, a genome-scale metabolic model of an organism that the file does not name: 15 reactions.
The model file names no subsystems; reactions are grouped by the subsystem or pathway that their identifiers have in BiGG, VMH, KEGG or MetaCyc, so a group may be only a fragment of its pathway.

1. alpha,alpha-Trehalose glucohydrolase
   H2O + alpha,alpha-Trehalose => 2 alpha-D-Glucose  (cytosol)

2. alpha-D-Glucoside glucohydrolase
   H2O + Maltose => 2 alpha-D-Glucose  (cytosol)

3. UDP-glucose:glycogen 4-alpha-D-glucosyltransferase
   UDP-glucose => UDP + Amylose  (cytosol)

4. 1,4-alpha-D-Glucan:1,4-alpha-D-glucan
   Amylose => Starch  (cytosol)

5. Dextrin 6-alpha-D-glucanohydrolase
   H2O + Starch => alpha-D-Glucose + Amylose  (cytosol)

6. 1,4-alpha-D-Glucan:orthophosphate alpha-D-glucosyltransferase
   Starch => alpha-D-Glucose 1-phosphate + Amylose  (cytosol)

7. alpha-D-Glucoside glucohydrolase
   H2O + Sucrose => alpha-D-Glucose + beta-D-Fructose  (cytosol)

8. ATP:D-fructose 6-phosphotransferase
   ATP + beta-D-Fructose <=> ADP + beta-D-Fructose 6-phosphate  (cytosol)

9. UDP-D-glucuronate carboxy-lyase
   UDP-glucuronate => CO2 + UDP-D-xylose  (cytosol)

10. UDP-D-xylose:1,4-beta-D-xylan 4-beta-D-xylosyltransferase
   UDP-D-xylose => UDP  (cytosol)

11. Isomaltose 6-alpha-D-glucanohydrolase
   H2O + Isomaltose => 2 alpha-D-Glucose  (cytosol)

12. Dextrin 6-alpha-D-glucanohydrolase
   H2O => alpha-D-Glucose  (cytosol)

13. 1,4-alpha-D-Glucan glucanohydrolase
   H2O => Dextrin  (cytosol)

14. D-Xylose xylohydrolase
   H2O => D-Xylose  (cytosol)

15. 1,4-alpha-D-Glucan:1,4-alpha-D-glucan 4-alpha-D-glycosyltransferase
   Maltose => Glucose + Amylose  (cytosol)

Subsystem: Starch and sucrose metabolism